Organism: Corynebacterium efficiens YS-314
Source: RegPrecise 3
Regulator type: Transcription factor
Regulation mode: activator
Size: 4 genes in 1 operons
Method: comparative genomics reconstruction; positions are relative to the first gene's start codon

Regulated operons:
- pcaH-pcaG-pcaB-pcaC. Site: ACCCCCAAAGCTGCTGGTGG at -127 (score 6.4). Genes: pcaH (CE2301): Protocatechuate 3,4-dioxygenase beta chain (EC 1.13.11.3); pcaG (CE2300): Protocatechuate 3,4-dioxygenase alpha chain (EC 1.13.11.3); pcaB (CE2299): 3-carboxy-cis,cis-muconate cycloisomerase (EC 5.5.1.2); pcaC (CE2298): 4-carboxymuconolactone decarboxylase (EC 4.1.1.44).

Regulon: PcaO regulon
Biological process: Protocatechuate degradation
Effector: Protocatechuate
Regulator family: LuxR
Regulator locus tag: CE2297
Regulog: PcaO - Corynebacteriaceae
